Type: protein
Organism: Homo sapiens

Curated causal relations that act on it:
- YAP/TAZ (protein family) increases the expression of [this protein] by transcriptional regulation (indirect).
  Evidence (PMID 30224758): By gene expression, exogenous YAP turns on its targets, but not in cells treated with JQ1 or depleted of BET-proteins (Fig. 3b and Supplementary Fig. 3e), indicating that BRD4 operates downstream of YAP/TAZ.
- YAP1 (Transcriptional coactivator YAP1) increases the expression of [this protein] by transcriptional regulation (indirect).
  Evidence (PMID 30224758; MCF-10A cell): By gene expression, exogenous YAP turns on its targets, but not in cells treated with JQ1 or depleted of BET-proteins (Fig. 3b and Supplementary Fig. 3e), indicating that BRD4 operates downstream of YAP/TAZ.

Regulated entity: GINS1
Identifier: Q14691
Protein name: DNA replication complex GINS protein PSF1